Wg Pathway of Drosophila Signalling Pathways (SBML model, repository sybila/biodivine-boolean-models)

Publication: PMID 23868318

A limited number of signalling pathways are involved in the specification of cell fate during the development of all animals. Several of these pathways were originally identified in Drosophila. To clarify their roles, and possible cross-talk, we have built a logical model for the nine key signalling pathways recurrently used in metazoan development. In each case, we considered the associated ligands, receptors, signal transducers, modulators, and transcription factors reported in the literature. Implemented using the logical modelling software GINsim, the resulting models qualitatively recapitulate the main characteristics of each pathway, in wild type as well as in various mutant situations (e.g. loss-of-function or gain-of-function). These models constitute pluggable modules that can be used to assemble comprehensive models of complex developmental processes. Moreover, these models of Drosophila pathways could serve as scaffolds for more complicated models of orthologous mammalian pathways. Comprehensive model annotations and GINsim files are provided for each of the nine considered pathways.

Compartments: extracellular; cytosol

Species
- Lgs: symbol S_1; in extracellular; fixed. Legless Protein BCL9 homolog (LGS) UniProt ID: Q961D9
- Hyx: symbol S_6; in extracellular; fixed. Hyrax (HYX) UniProt ID: Q9VHI1 Gene Name: hyx Gene ID: 41086
- Gro: symbol S_7; in extracellular; fixed. Groucho (Gro) UniProt ID: P16371 Gene Name: Gro Gene ID: 43162
- Boca: symbol S_9; in extracellular; fixed. LDLR chaperone boca UniProt ID: Q8T9B6
- Pygo: symbol S_11; in extracellular; fixed. Protein Pygopus (PYGO) UniProt ID: Q9V9W8 Gene Name: pygo Gene ID: 43718
- CK1alpha: symbol S_12; in extracellular; fixed. Casein kinase I alpha UniProt ID: P54367
- Nej: symbol S_13; in extracellular; fixed. Protein Nejire (NEJ) UniProt ID: Q0ZIL3 Gene Name: nej Gene ID: 43856
- Hipk: symbol S_14; in extracellular; fixed. homeodomain interacting protein kinase (HIPk) UniProt ID: Q9W0Q1 Gene Name: hipk
- Proteasome: symbol S_16; in extracellular; fixed. Proteasome protein complex
- Slmb: symbol S_19; in extracellular; fixed. F-box protein Supernumary limbs (SLMB) UniProt ID: Q9VDE3 Gene Name: slmb Gene ID: 42504
- Ttv: symbol S_21; in extracellular; fixed. Tout-velu (TTV), a heparan sulphate copolymerase UniProt ID: Q9V730 Gene Name: ttv
- Wg: symbol S_23; in extracellular; fixed. Wingless UniProt ID: P09615 Gene Name: wg Gene ID: 34009
- Wf: symbol S_24; in extracellular; fixed. Wingful or Notum (Wf) UniProt ID: Q9VUX3 Gene Name: Notum Gene ID: 39751
- Nkd: symbol S_26; in extracellular; fixed. Naked cuticle (Nkd) UniProt ID: P30974 Gene Name: nkd Gene ID: 44843
- Nemo: symbol S_2; in cytosol; initial 0; levels 0-1. NF-kappa-B essential modulator (nemo) UniProt ID: Q9GYV5
- Dlp: symbol S_3; in cytosol; initial 0; levels 0-1. Dally-like proteoglycans (DLP) UniProt ID: Q9GPL5 Gene Name: dlp Gene I
- Targets: symbol S_4; in cytosol; initial 0; levels 0-1. Target nodes from the paper [1]
- Axin: symbol S_5; in cytosol; initial 0; levels 0-1. Axis inhibition protein (Axin) UniProt ID: Q9V407 Gene Name: Axn Gene ID: 43565
- Arm: symbol S_8; in cytosol; initial 0; levels 0-1. Armadillo segment polarity protein (Arm) UniProt ID: P18824
- Sgg: symbol S_10; in cytosol; initial 0; levels 0-1. Protein Kinase Shaggy (Sgg) UniProt ID: Q6A4W4 Gene Name: Sgg Gene ID: 31248
- Dally: symbol S_15; in cytosol; initial 0; levels 0-1. Division Abnormally Delayed proteglycans UniProt ID: Q966V5
- APC: symbol S_17; in cytosol; initial 0; levels 0-1. Adenomatous Polyposis Coli (APC) UniProt ID: Q9Y1T2 Gene Name: Apc Gene ID: 1178
- Arr: symbol S_18; in cytosol; initial 0; levels 0-1. Arrow (Arr) UniProt ID: A1Z9D7 Gene Name: arr Gene ID: 44279
- Dsh: symbol S_20; in cytosol; initial 0; levels 0-1. cytoplasmic protein Dishevelled (DSH) UniProt ID: P51140 Gene Name: dsh
- Pan: symbol S_22; in cytosol; initial 0; levels 0-1. Protein Pangolin (PAN) UniProt ID: Q8IMA8 Gene Name: pan Gene ID: 43769
- Fz: symbol S_25; in cytosol; initial 0; levels 0-1. Frizzled (Fz) UniProt ID: Q24760 Gene Name: fz Gene ID: 45307

Logical rules
- Nemo: level 1 if S_22 = 1; otherwise 0
   inputs: Pan (activates)
   Pan inhibits Nemo [1]
- Dlp: level 1 if S_21 = 1 and not (S_24 = 1); otherwise 0
   inputs: Wf (inhibits), Ttv (activates)
   Ttv activates dlp [1, 2, 3, 4]. Wf inhibits Dlp [1, 5, 6, 7].
- Targets: level 1 if S_11 = 1 and S_13 = 1 and S_6 = 1 and S_22 = 1 and S_1 = 1 and not (S_7 = 1); otherwise 0
   inputs: Pygo (activates), Gro (inhibits), Nej (activates), Hyx (activates), Pan (activates), Lgs (activates)
   Hyx activates Targets [1, 2]. Lgs activates Targets [1, 3, 4, 5, 6]. Nej activates Targets [1]. Pan activates Targets [1]. Pygo activates Targets [1]. Gro inhibits Targets [1]
- Axin: level 1 if not (S_20 = 1); otherwise 0
   inputs: Dsh (inhibits)
   Dsh inhibits Axin [1, 2, 3].
- Arm: level 1 if S_14 = 1 and S_12 = 1 and not (S_10 = 1 and S_17 = 1 and S_16 = 1 and S_5 = 1 and S_19 = 1); otherwise 0
   inputs: APC (activates), Hipk (activates), Proteasome (activates), Sgg (inhibits), Axin (activates), Slmb (activates), CK1alpha (activates)
   CK1alpha activates Arm [1, 4, 5]. Hipk activates Arm [1, 6, 7]. Slmb inhibits Arm [1]. Sgg inhibits Arm [1, 2]. APC inhibits Arm [1, 2]. Axin inhibits Arm [1, 3]. Proteasome inhibits Arm [1, 2, 3].
- Sgg: level 1 if not (S_20 = 1); otherwise 0
   inputs: Dsh (inhibits)
   Dsh inhibits Sgg [1]
- Dally: level 1 if S_21 = 1 and not (S_24 = 1); otherwise 0
   inputs: Wf (inhibits), Ttv (activates)
   Ttv activates Dally [1, 2, 3, 4]. Wf inhibits Dally [1, 5, 6, 7].
- APC: level 1 if not (S_20 = 1); otherwise 0
   inputs: Dsh (inhibits)
   Dsh inhibits APC [1]
- Arr: level 1 if S_23 = 1; otherwise 0
   inputs: Wg (activates)
   Wg activates Arr [1, 2, 3, 4]
- Dsh: level 1 if S_18 = 1 and not (S_26 = 1) or S_25 = 1 and not (S_26 = 1); otherwise 0
   inputs: Nkd (inhibits), Arr (activates), Fz (activates)
   Arr activates Dsh [1]. Fz activates Dsh [1, 2]. Nkd inhibits Dsh [1, 3].
- Pan: level 1 if S_8 = 1 and not (S_2 = 1); otherwise 0
   inputs: Arm (activates), Nemo (inhibits)
   Arm activates Pan [1]. Nemo inactives Pan [1].
- Fz: level 1 if S_23 = 1 and S_9 = 1; otherwise 0
   inputs: Wg (activates), Boca (activates)
   Wg positively regulates Fz [1, 2]. Boca positively regulates Fz [1, 3, 4, 5, 6, 7].